Kluyveromyces_marxianus-GEM: Taurine and hypotaurine metabolism
Organism: Kluyveromyces marxianus
1 reaction and 1 gene.

1. Taurine, 2-oxoglutarate:O2 oxidoreductase (sulphite-forming) (r_0846), EC 1.14.11.17
   2-oxoglutarate + oxygen + taurine → aminoacetaldehyde + CO2 + succinate + sulphite  (cytoplasm)
   Genes: JLP1 [KLMA_60176]